ORC:origin (ORC:origin [nucleoplasm])
Signalling relations curated in SPIKE. Organism: Homo sapiens.
Generated from Reactome ORC_origin__nucleoplasm_1

- Complex with members: ORC6, ORC1, ORC4, ORC3, Orc2 associated with MCM8, ORC5